Nitrogen Mustard Compounds
Mus musculus, Comparative Toxicogenomics Database, MeSH D009588

Nitrogen Mustard Compounds results in decreased expression of mRNA:
- Cdh2 (PMID 18572855)
- Vim (PMID 17192600)

Nitrogen Mustard Compounds results in decreased expression of protein:
- Cdh2 (PMID 18572855)
- Vim (PMID 17192600)

Interactions in context:
- Plant Extracts inhibits the reaction [Nitrogen Mustard Compounds results in decreased expression of CDH2 mRNA] (PMID 18572855)
- Plant Extracts inhibits the reaction [Nitrogen Mustard Compounds results in decreased expression of CDH2 protein] (PMID 18572855)
